MNXR129512: beta-lactamase

Reaction: azlocillin + H2O = Substituted beta-amino acid
Not balanced or not checked.
Compounds:
- azlocillin (MNXM152501; chebi:2956), C20H23N5O6S, charge 0, SMILES CC1(C)S[C@@H]2[C@H](NC(=O)[C@H](NC(=O)N3CCNC3=O)C3=CC=CC=C3)C(=O)N2[C@H]1C(=O)O
- H2O (WATER; mnx:WATER), H2O, charge 0, SMILES [H]O[H]
- Substituted beta-amino acid (MNXM740674; sabiorkM:6865)
EC numbers: 3.5.2.6 (beta-lactamase)

The same reaction in each source database:
- SABIO-RK 10203: H2O + Azlocillin = Substituted beta-amino acid
